Protoheme IX farnesyltransferase (gene CYOE, UniProt A0Q4E4, HMDBP13650); also called Heme B farnesyltransferase, Heme O synthase

Organism: Francisella tularensis subsp. novicida U112
EC: 2.5.1.141
Specific function: Converts heme B (protoheme IX) to heme O by substitution of the vinyl group on carbon 2 of heme B porphyrin ring with a hydroxyethyl farnesyl side group.
Domains: UbiA (PF01040)

Pathways:
Biosynthesis of cofactors (map01240); Biosynthesis of secondary metabolites (map01110); heme O biosynthesis; Oxidative phosphorylation (map00190); Porphyrin and chlorophyll metabolism (map00860)

Associated metabolites:
Hydroxyethyl

Gene Ontology:
Biological process: heme O biosynthetic process
Cellular component: integral to membrane; plasma membrane
Molecular function: protoheme IX farnesyltransferase activity

References:
PMID 17550600